EFCAB13-DT (Homo sapiens): relations recorded in Comparative Toxicogenomics Database

EFCAB13-DT is affected by aristolochic acid A [PMID 33212167]; sodium arsenite [PMID 29301061].